Pathway figure: Strategies to enhance the metabolic flux from methanol to metabolites
Paper: Current advance in bioconversion of methanol to chemicals. Wenming Zhang, et al. Biotechnol Biofuels. 2018;11:260. PMC6151904, F2

Caption: Strategies to enhance the metabolic flux from methanol to metabolites. Methanol is first oxidized to formaldehyde by peroxisomal enzyme alcohol oxidase, which is assimilated via the xylulose 5-phosphate pathway (XuMP) (red lines). Formaldehyde dissimilation pathway is blocked (purple line). The regeneration of xylulose 5-phosphate is improved by overexpressed genes of pentose phosphate pathway (green lines). Enzymes: Aod, alcohol oxidase; Cta, catalase; Das, dihydroxyacetone synthase; Dak, dihydroxyacetone kinase; Tkt, transketolase; Fba, fructose-bisphosphate aldolase; Pfk, phosphofructokinase; Fbp, fructose bisphosphatase; Pgi, phosphoglucose isomerase. Metabolites, DHA, dihydroxyacetone; DHAP, dihydroxyacetone phosphate; GAP, glyceraldehyde 3-phosphate; F6P, fructose 6-phosphate; FBP, fructose 1,6-bisphosphate; Xu5P, xylulose 5-phosphate; E4P, erythrose 4-phosphate; G6P, glucose 6-phosphate
